ALAS2 (Homo sapiens): relations recorded in KEGG
These relations were computed from reaction records, so a cited paper may support only one of the underlying steps.

ALAS2 catalyses a step that follows the step catalysed by ACAA1; ACOT12; ACOT4; AWAT2; CHAT; CPT1A; CPT1B; CPT1C; CPT2; DLAT; ELOVL6; GLDC [PMID 2263504, 15355973]; GNPAT; GNPNAT1; LPCAT3; LPGAT1; MBOAT1; MBOAT7; OXCT2 [PMID 2263504, 10964512, 11756565]; SOAT1; TAFAZZIN.
ALAS2 catalyses a step that precedes the step catalysed by AACS [PMID 2095458]; AASDHPPT; ACAA1 [PMID 2095458, 6766863, 11330072]; AWAT2; CPT1A [PMID 2095458, 9691089]; CPT1B [PMID 2095458, 9344464]; CPT1C [PMID 2095458]; CPT2 [PMID 1528846, 1939222, 1988962, 2095458, 2263504, 7711730 and 2 more]; DLAT [PMID 1939222, 3174635, 9045657, 16049940, 16121195]; ELOVL6; GARS1; OXCT2; SOAT1.